YBL100W-B (SGD:S000002149)
Organism: Saccharomyces cerevisiae S288C
Type: Gene Ontology causal activity model

Annotated activities:
- YBL100W-B has DNA-directed DNA polymerase activity [sequence similarity: PMID 9582191]
- YBL100W-B has RNA binding [sequence similarity: PMID 9582191]
- YBL100W-B has RNA nuclease activity [sequence similarity: PMID 9582191]
- YBL100W-B has RNA-directed DNA polymerase activity [sequence similarity: PMID 9582191]
- YBL100W-B acts in retrotransposition [sequence similarity: PMID 9582191]
- YBL100W-B has peptidase activity [sequence similarity: PMID 9582191]
- YBL100W-B has zinc ion binding [automatically integrated combinatorial: PMID 30358795]
Other statements:
- YBL100W-B (located in nucleus) [direct assay: PMID 9448009]
- YBL100W-B (located in retrotransposon nucleocapsid) [sequence similarity: PMID 9582191]